A KEGG ortholog group

[Reactions catalysed]
- Sucrose + H2O <=> D-Fructose + D-Glucose (R00801)
- Stachyose + H2O <=> D-Gal alpha 1->6D-Gal alpha 1->6D-Glucose + D-Fructose (R03635)
- Raffinose + H2O <=> Melibiose + D-Fructose (R02410)
- Sucrose 6-phosphate + H2O <=> D-Fructose + D-Glucose 6-phosphate (R03921)

[Pathways]
- Galactose metabolism (map00052)
- Starch and sucrose metabolism (map00500)
- Metabolic pathways (map01100)
- Biosynthesis of secondary metabolites (map01110)

[Functional classification]
- Enzymes > 3. Hydrolases > 3.2  Glycosylases > 3.2.1  Glycosidases, i.e. enzymes that hydrolyse O- and S-glycosyl compounds > 3.2.1.26  this ortholog

Name of this ortholog: beta-fructofuranosidase
KEGG ortholog K28898
Symbol: CINV
EC: 3.2.1.26

[Genes in model organisms]
- Arabidopsis thaliana (thale cress): A/N-InvD, CINV1, A/N-InvA, A/N-InvF, INVH, A/N-InvC, CINV2, A/N-InvB, INV-E
- Oryza sativa japonica (Japanese rice): 4326838, NIN3, CINV1, NIN1, 4335766, 4335880, 4349916, 9269377

[Cross-references]
- COG: COG3408
- GO: 0004564
- CAZy: GH100

[References]
- Barnes WJ and Anderson CT. Cytosolic invertases contribute to cellulose biosynthesis and influence carbon partitioning in seedlings of Arabidopsis thaliana. Plant J 94:956-974 (2018) PMID:29569779
